Text mining of the figure suggests these Homo sapiens genes: CD6, ILK, PTEN, BAG1, SHE

Caption: CDEP identified differentially expressed genes map to biological pathways relevant to cancer metastasis. A) ECM-receptor interaction pathway. B) Focal adhesion pathway. Up-regulated genes are annotated with red color, and down-regulated genes are in green.
Paper: Consistent Differential Expression Pattern (CDEP) on microarray to identify genes related to metastatic behavior. Lam C Tsoi, et al. BMC Bioinformatics. 2011;12:438-438. PMC3251006, Figure 5
Pathway figure: ECM-receptor interaction and focal adhesion pathway
